a bacteriochlorophyllide d (cpd41738) in ModelSEED biochemistry

formula C31H27MgN4O4R2, charge -1; SMILES *CC1=C(C)C2=[N+]3C1=Cc1c(*)c4c5[n]1[Mg-2]31[n]3c(c(C)c(C(C)O)c3=C2)=CC2=[N+]1C(=C5CC4=O)[C@@H](CCC(=O)[O-])[C@@H]2C

ChEBI 90955

Consumed in:
- S-Adenosyl-L-methionine + a bacteriochlorophyllide d <=> S-Adenosyl-homocysteine + H+ + a bacteriochlorophyllide c (rxn52759)
- a bacteriochlorophyllide d <=> H2O + a 3-vinylbacteriochlorophyllide d (rxn52761)
- H2O + 2 S-Adenosyl-L-methionine + a bacteriochlorophyllide d <=> 2 L-Methionine + 2 H+ + 2 5'-Deoxyadenosine + a bacteriochlorophyllide f (rxn53971)
- H2O + S-Adenosyl-L-methionine + a bacteriochlorophyllide d <=> L-Methionine + H+ + 5'-Deoxyadenosine + a 7(1)-hydroxybacteriochlorophyllide d (rxn53972)